Drug: Reldesemtiv (USAN)
KEGG drug D11363

Properties
* Formula: C19H18F2N6O
* Exact mass: 384.1510
* Mol weight: 384.38

Efficacy
* Troponin activator

Targets
* TNNC2
* TNNI2
* TNNT3

Pathways of the targets
* Calcium signaling pathway (hsa04020)

Classification
* Target-based classification of drugs > Not elsewhere classified > Cellular process > Cytoskeleton > TNNC2
* Target-based classification of drugs > Not elsewhere classified > Cellular process > Cytoskeleton > TNNI2
* Target-based classification of drugs > Not elsewhere classified > Cellular process > Cytoskeleton > TNNT3

Comment
* Treatment of muscle weakness and/or fatigue

Cross-references
* PubChem: 384585341
